Kinetic measurements of one enzymatic reaction
Arachis hypogaea: mevalonate kinase (EC 2.7.1.36). Source: Mevalonate-metabolizing enzymes in Arachis hypogaea (PMID 2528059).
  forward direction; tissue seedling; rate law Michaelis-Menten; pH 7.4, 37 °C; concentration(ATP) 0.015 M, Km((R)-Mevalonate) 0.0001 M, Vmax 1.686e-07 mol s^-1 g^-1, concentration(unknown compound) 1 mg/ml, concentration((R)-Mevalonate) 0.001 M
  forward direction; tissue seedling; rate law Michaelis-Menten; pH 7.4, 37 °C; concentration(unknown compound) 1 mg/ml, concentration(ATP) 0.015 M, concentration((R)-Mevalonate) 0.001 M, Km(ATP) 0.00015 M, Vmax 1.686e-07 mol s^-1 g^-1
Enterococcus faecalis: mevalonate kinase (EC 2.7.1.36), mvaK1 (Q9FD69), mvk (Q837D9). Source: Enterococcus faecalis mevalonate kinase (PMID 14767074).
  forward direction; cofactor Mg2+; rate law Sequential; recombinant; pH 10, 37 °C; Km(Mg2+) 0.0033 M, concentration(ATP) 0.0001 to 0.005 M, Km(ATP) 0.0011 M, Ki(ADP) 0.0027 M, concentration(Mg2+) 0.00025 to 0.01 M, concentration(ADP) 0 to 0.02 M, Vmax 0.00019 mol s^-1 g^-1, concentration((R)-Mevalonate) 2e-05 to 0.001 M, Km((R)-Mevalonate) 0.00033 M

Reaction: ATP + (R)-Mevalonate <-> ADP + (R)-5-Phosphomevalonate (SABIO-RK)